Candidate Homo sapiens genes, from OCR of the figure and alias matching: GAPDH, PEPC, AIR, PDC, HT, THRB

Caption: Products for which C. glutamicum has been metabolically engineered. The products are depicted in rectangles and the enzymes involved in the biosynthesis pathway (bold arrows) are shown in ovals. The gene names for which the designation is not the same as enzyme name are mentioned separately next to ovals. Broken arrows represent multiple steps. argR (underlined) is a gene-encoding regulator of the arginine pathway. Abbreviations: 2-KIV, 2-Ketoisovaleric acid; 3P-Gly, 3-phosphoglycerate; α-KG, α-Ketoglutaric acid; ADC, Aspartate decarboxylase; ADH, alcohol dehydrogenase; AHAIR, acetohydroxyacid isomeroreductase; AHAS, acetohydroxyacid synthase; AK, acetate kinase; AlaT, alanine aminotransferase; AraE, arabinose transporter; ArgF, L-ornithine carbamoyltransferase; Asp, aspartate, AvtA, valine-pyruvate aminotransferase; CadA, L-lysine decarboxylase; CoAT, acetyl-CoA:CoA transferase; DHAD, dihydroxyacid dehydratase; DHAP, dihydroxyacetonephosphate; Fba, fructose-bisphosphate aldolase; Frc-6-P, fructose-6-phosphate; Frc-1,6-BP, fructose-1,6-bisphosphate; GAD, glutamate decarboxylase; GAP, glyceraldehyde-3-phosphate; GAPDH, glyceraldehyde-3-phosphate dehydrogenase; GDH, glutamate dehydrogenase; Glc-6-P, glucose-6-phosphate; GLF, glucose/fructose facilitator; GOGAT, glutamate-2-oxoglutarate aminotransferase; HDH, homoserine dehydrogenase; H-ser, homoserine; ICL, isocitrate lyase; IolT1, inositol transporter; KIVD, 2-ketoacid decarboxylase; KPHMT, ketopantoate hydroxymethyltransferase; LDH, lactate dehydrogenase; LeuCD, 3-isopropylmalate dehydratase; LysC, aspartate kinase; MDH, mannitol dehydrogenase; MDH′, malate dehydrogenase; MGS, methylglyoxal synthase; OAA, Oxaloacetate; PCx, pyruvate carboxylase; PDC, pyruvate decarboxylase; PDHC, pyruvate dehydrogenase complex; PEP, phosphoenolpyruvate; PEPC, phosphoenolpyruvate carboxylase; PGDH, 3-phosphoglycerate dehydrogenase; PQO, pyruvate:quinone oxidoreductase; PSAT, phosphoserine aminotransferase; Pgi, glucose-6-phosphate isomerase; PS, pantothenate synsthase; PSP, phosphoserine phosphatase; PTA, phosphotransacetylase; PYR, pyruvate; SDH, succinate dehydrogenase; SerDH, serine dehydratase; SHMT, serine hydroxymethyltransferase; SpeC, ornithine decarboxylase; TA, transaminase; Thr, threonine; ThrB, homoserine kinase; XR, xylose reductase.
Paper: Metabolic engineering of Corynebacterium glutamicum aimed at alternative carbon sources and new products. Ahmed Zahoor, et al. Comput Struct Biotechnol J. 2012;3:e201210004. PMC3962153, F2
Pathway figure: Products for which C
